PP-Dol(-a1)GlcNAc(4-b1)GlcNAc(4-b1)Man[(6-a1)Man(3-a1)Man(2-a1)Man](3-a1)Man(2-a1)Man(2-a1)Man (cpd30296) in ModelSEED biochemistry

Formed in:
- Dolichyl phosphate D-mannose + PP-Dol(-a1)GlcNAc(4-b1)GlcNAc(4-b1)Man[(6-a1)Man(3-a1)Man](3-a1)Man(2-a1)Man(2-a1)Man <=> H+ + Dolichyl phosphate + PP-Dol(-a1)GlcNAc(4-b1)GlcNAc(4-b1)Man[(6-a1)Man(3-a1)Man(2-a1)Man](3-a1)Man(2-a1)Man(2-a1)Man (rxn35295)
Consumed in:
- Dolichyl phosphate D-mannose + PP-Dol(-a1)GlcNAc(4-b1)GlcNAc(4-b1)Man[(6-a1)Man(3-a1)Man(2-a1)Man](3-a1)Man(2-a1)Man(2-a1)Man <=> H+ + Dolichyl phosphate + PP-Dol(-a1)GlcNAc(4-b1)GlcNAc(4-b1)Man[(6-a1)Man[(6-a1)Man](3-a1)Man(2-a1)Man](3-a1)Man(2-a1)Man(2-a1)Man (rxn35292)